Organism: Geobacillus kaustophilus HTA426
Source: RegPrecise 3
Regulator type: Transcription factor
Regulation mode: repressor
Size: 4 genes in 3 operons
Method: comparative genomics reconstruction; positions are relative to the first gene's start codon

Regulated operons:
Operon ytnM
  Site: AAATTCATAGTTGACATCTATGAATAA at -80 (score 5.2)
  ytnM (GK1638): Hypothetical protein
Operon cysK
  Site: CAAAGTCGATAAAATTAATGGGGATTA at -38 (score 4.7)
  cysK (GK0065): Cysteine synthase (EC 2.5.1.47)
Operon yrrT-mtn
  Site: AAAAACATACTATATTTATAGGAATTA at -51 (score 5.9)
  yrrT (GK2543): SAM-dependent methyltransferase
  mtn (GK2542): 5'-methylthioadenosine nucleosidase (EC 3.2.2.16) / S-adenosylhomocysteine nucleosidase (EC 3.2.2.9)

Regulon: CymR regulon
Biological process: Cysteine metabolism
Effector: O-acetyl-L-serine; CysK, cysteine synthetase
Regulator family: Rrf2
Regulator locus tag: GK2565
Regulog: CymR - Bacillales
